SynGO synapse annotation of Mrtfa
Organism: Rattus norvegicus
Type: Gene Ontology causal activity model
Rationale: Figure 3: MKL1 (gene MRTFA) was detected in synaptic biochemical fractions prepared from rat brain homogenate. Although staining was faint, MKL1 appeared to be enriched in crude synaptic vesicle and PSD fractions as compared to P2 fraction. Figure 4: Immunostaining of mature cortical neuronal cultures showed endogenous MKL1 (gene MRTFA) was present in both presynapses (co-localization with synaptophysin/SYP) and dendritic spines (co-localization with PSD95/DLG4). There also seems to be ample non-synaptic staining and authors commented on this; "However, not all puncta stained with anti-MKL1 or anti-MKL2 antibodies colocalised with puncta stained with anti-PSD-95 or anti-synaptophysin antibodies.". Experimental description: Results, Figure 3 legend: "Detection of endogenous MKL1 and MKL2 protein in subcellular fractions of rat brains." antibody: "Generation of antibodies against MKL1 or MKL2 was as follows. The C-terminal regions of mouse MKL1 (333 amino acid residues) and mouse MKL2 (333 amino acid residues) proteins were bacterially expressed as maltose-binding protein (MBP) fusion proteins and purified using amylose-resin (New England Biolabs, Ipswich, MA, USA). MBP-MKL1 or MBP-MKL2 fusion proteins were conjugated with Freund's adjuvant and subcutaneously injected into guinea pigs five times at 2-week intervals. After sera were incubated with MBP to eliminate immunoglobulins against MBP, specific antibodies were further affinity-purified using MBP-MKL1 or MBP-MKL2 fusion proteins coupled to CNBr-activated Sepharose 4B (GE Healthcare)." shRNA from ref PMID:20709749 ; "The myc-tagged mouse MKL2 construct (Myc-MKL2) was generated as follows. Plasmid mKIAA1243 (carrying the MKL2 gene), provided by the KAZUSA DNA Institute (Chiba, Japan), was used as a template for site-directed mutagenesis with primer pairs (sense: 5'-GCAGGCTGTCGAATGAGATCTCATCGATAGCTCCAAG-3'; antisense: 5'-CTTGGAGCTATCGATGAGATCTCATTCGACAGCCTGC-3') to create a BglII site upstream of the initiation codon." gene nomenclature: "pLKO.1-MKL1/2 shRNA was a gift from Ron Prywes (Addgene plasmid # 27161)31. pLKO.1-MKL1/2 shRNA shows 100% similarity to rat MKL2 and 95% similarity to rat MKL1." Nucleotide blast for the Addgene plasmid (CATGGAGCTGGTGGAGAAGAA) confirms the targeted genes are Mrtfa and Mrtfb.
Gene products: Mrtfa

Annotated activities:
1. activity of Mrtfa [cell fractionation, cell-based assay, confocal microscopy, immunodetection assay, qualitative western immunoblotting: PMID 29335431]
   occurs in: postsynapse (part of glutamatergic synapse (part of cerebral cortex)) [PMID 29335431]